Left side:
- 1-O-hexadecyl-2-acetyl-sn-glycerol [1-O-palmityl-2-acetyl-sn-glycerol]: CHEBI:75936; formula C21H42O4, charge 0; SMILES CCCCCCCCCCCCCCCCOC[C@H](CO)OC(C)=O
- decanoyl-CoA [decanoyl-CoA(4−)]: CHEBI:61430; formula C31H50N7O17P3S, charge -4; SMILES CCCCCCCCCC(=O)SCCNC(=O)CCNC(=O)[C@H](O)C(C)(C)COP(=O)([O-])OP(=O)([O-])OC[C@H]1O[C@@H](n2cnc3c(N)ncnc32)[C@H](O)[C@@H]1OP(=O)([O-])[O-]
Right side:
- 1-O-hexadecyl-2-acetyl-3-decanoyl-sn-glycerol [1-hexadecyl-2-acetyl-3-decanoyl-sn-glycerol]: CHEBI:77679; formula C31H60O5, charge 0; SMILES CCCCCCCCCCCCCCCCOC[C@H](COC(=O)CCCCCCCCC)OC(C)=O
- CoA [coenzyme A(4−)]: CHEBI:57287; formula C21H32N7O16P3S, charge -4; SMILES CC(C)(COP(=O)([O-])OP(=O)([O-])OC[C@H]1O[C@@H](n2cnc3c(N)ncnc32)[C@H](O)[C@@H]1OP(=O)([O-])[O-])[C@@H](O)C(=O)NCCC(=O)NCCS
Reaction SMILES (left to right): CCCCCCCCCCCCCCCCOC[C@H](CO)OC(C)=O.CCCCCCCCCC(=O)SCCNC(=O)CCNC(=O)[C@H](O)C(C)(C)COP(=O)([O-])OP(=O)([O-])OC[C@H]1O[C@@H](N2C=NC3=C(N)N=CN=C32)[C@H](O)[C@@H]1OP(=O)([O-])[O-]>>CCCCCCCCCCCCCCCCOC[C@H](COC(=O)CCCCCCCCC)OC(C)=O.CC(C)(COP(=O)([O-])OP(=O)([O-])OC[C@H]1O[C@@H](N2C=NC3=C2N=CN=C3N)[C@H](O)[C@@H]1OP(=O)([O-])[O-])[C@@H](O)C(=O)NCCC(=O)NCCS
Status: approved, chemically balanced.

Literature: PMID:3422635

These participants make up RHEA:41031: 1-O-hexadecyl-2-acetyl-sn-glycerol + decanoyl-CoA = 1-O-hexadecyl-2-acetyl-3-decanoyl-sn-glycerol + CoA
